Caption: The ARE-NRF2-KEAP1 signaling pathway. Several factors (phase II inducers) can activate the ARE-NRF2-KEAP1 pathway to trigger antioxidant enzymes expression (phase II gene products). The pathway starts with the signaling from phase II inducers, such as pharmaceuticals, oxidants, antioxidants, electrophile compounds, dietary compounds, and intracellular signals which can be sensed by cysteine residues on the KEAP1 polypeptide, which release NRF2 to be translocated to the nucleus and bind to the ARE sequences in the gene promoter of antioxidant enzyme encoding genes to start the transcriptional activation of those genes and mount a cellular antioxidant defense response. Mitochondrial ROS/RSN or hydrogen peroxide can also signal on KEAP1 to release NRF2 and start the cellular antioxidant defense.
Paper: The Use of Antioxidants as Potential Co-Adjuvants to Treat Chronic Chagas Disease. Edio Maldonado, et al. Antioxidants (Basel). 2021 Jul;10(7):1022. PMC8300663, F5
Pathway figure: Use of Antioxidants as Potential Co-Adjuvants to Treat Chronic Chagas Disease
